EC 6.3.2.49, L-amino-acid alpha-ligase (SABIO-RK enzyme)
Other names: YwfE; L-amino acid:L-amino acid ligase (ADP-forming); L-amino acid alpha-ligase; bacilysin synthetase; L-amino acid ligase
Class: Ligases > Forming carbon-nitrogen bonds > Acid--amino-acid ligases (peptide synthases)

Reactions measured:
- ATP + L-Alanine + L-Glutamine <-> ADP + Phosphate + L-Alanyl-L-glutamine